NAD(+) biosynthesis in Pseudomonas putida (strain GB-1)

Class: Cofactor biosynthesis

Sub-pathway: nicotinate D-ribonucleotide from nicotinate
Step 1 of 1: Nicotinate phosphoribosyltransferase, gene pncB (PputGB1_4924), UniProt B0KKX3, EC 6.3.4.21
  5-phospho-alpha-D-ribose 1-diphosphate + nicotinate + ATP + H2O = nicotinate beta-D-ribonucleotide + ADP + phosphate + diphosphate [RHEA:36163]
  Function: Catalyzes the synthesis of beta-nicotinate D-ribonucleotide from nicotinate and 5-phospho-D-ribose 1-phosphate at the expense of ATP.
  Evidence for the pathway: by sequence model

Sub-pathway: deamido-NAD(+) from nicotinate D-ribonucleotide
Step 1 of 1: Probable nicotinate-nucleotide adenylyltransferase, gene nadD (PputGB1_4863), UniProt B0KJY4, EC 2.7.7.18
  nicotinate beta-D-ribonucleotide + ATP + H(+) = deamido-NAD(+) + diphosphate [RHEA:22860]
  Evidence for the pathway: by sequence model

Sub-pathway: NAD(+) from deamido-NAD(+) (ammonia route)
Step 1 of 1: NH(3)-dependent NAD(+) synthetase, gene nadE (PputGB1_4925), UniProt B0KKX4, EC 6.3.1.5
  deamido-NAD(+) + NH4(+) + ATP = AMP + diphosphate + NAD(+) + H(+) [RHEA:21188]
  Function: Catalyzes the ATP-dependent amidation of deamido-NAD to form NAD. Uses ammonia as a nitrogen source.
  Evidence for the pathway: by sequence model

Sub-pathway: quinolinate from iminoaspartate
Step 1 of 1: Quinolinate synthase, gene nadA (PputGB1_4187), UniProt B0KTH8, EC 2.5.1.72
  iminosuccinate + dihydroxyacetone phosphate => quinolinate + phosphate + 2 H2O + H(+) [RHEA:25888]
  Cofactors: [4Fe-4S] cluster
  Location: Cytoplasm
  Evidence for the pathway: by sequence model
